MNXR184306: glutamine--tRNA ligase

Reaction: diphosphate (MNXM11) + AMP (MNXM728294) = L-glutamine (MNXM37) + ATP (MNXM3) + a tRNAGln (MNXM71)
Not balanced or not checked.
EC numbers: 6.1.1.18 (glutamine--tRNA ligase)

The same reaction in each source database:
- ModelSEED rxn41902: ATP + L-Glutamine + GLN-tRNAs = PPi + AMP
